hsa-miR-6885-3p
Homo sapiens, miRTarBase

Content: experimentally tested microRNA to target interactions; genes are those of the organism named

Weak evidence from HITS-CLIP, PMID 19536157 (12):
STK40, FUT4, DSTYK, PDS5A, SCD5, MIMS1, POLA1, CYP1B1, RAD54L2, FAM91A1, MIA3, TENT5A

Weak evidence from HITS-CLIP, PMID 21572407 (1):
- MAFF (MAF bZIP transcription factor F)

Weak evidence from HITS-CLIP, PMID 23313552 (5):
- ZFAND1 (zinc finger AN1-type containing 1)
- RUNX1 (RUNX family transcription factor 1)
- TSKU (tsukushi, small leucine rich proteoglycan)
- SLC43A3 (solute carrier family 43 member 3)
- RNF38 (ring finger protein 38)

Weak evidence from HITS-CLIP, PMID 23824327 (44):
- ACAP2 (ArfGAP with coiled-coil, ankyrin repeat and PH domains 2)
- ADAMTS18 (ADAM metallopeptidase with thrombospondin type 1 motif 18)
- ADCY6 (adenylate cyclase 6)
- ANKRD28 (ankyrin repeat domain 28)
- ARSL (arylsulfatase L)
- CBLB (Cbl proto-oncogene B)
- CD200 (CD200 molecule)
- CHCHD3 (coiled-coil-helix-coiled-coil-helix domain containing 3)
- DEFB118 (defensin beta 118)
- ESD (esterase D)
- GCC1 (GRIP and coiled-coil domain containing 1)
- GNAQ (G protein subunit alpha q)
- HBS1L (HBS1 like translational GTPase)
- HTR1F (5-hydroxytryptamine receptor 1F)
- KLF6 (KLF transcription factor 6)
- KLHL5 (kelch like family member 5)
- MAN1C1 (mannosidase alpha class 1C member 1)
- NPTX1 (neuronal pentraxin 1)
- NRIP2 (nuclear receptor interacting protein 2)
- NTNG2 (netrin G2)
- PALM2AKAP2 (PALM2 and AKAP2 fusion)
- PCDH19 (protocadherin 19)
- PDGFRA (platelet derived growth factor receptor alpha)
- PLAAT3 (phospholipase A and acyltransferase 3)
- PLXNA3 (plexin A3)
- POFUT1 (protein O-fucosyltransferase 1)
- PWWP2A (PWWP domain containing 2A)
- ROBO1 (roundabout guidance receptor 1)
- SCNN1G (sodium channel epithelial 1 subunit gamma)
- SH2B3 (SH2B adaptor protein 3)
- SLC27A4 (solute carrier family 27 member 4)
- STON2 (stonin 2)
- TASL (TLR adaptor interacting with endolysosomal SLC15A4)
- TENT4B (terminal nucleotidyltransferase 4B)
- TMEM169 (transmembrane protein 169)
- TMEM233 (transmembrane protein 233)
- TMEM51 (transmembrane protein 51)
- TOR1AIP2 (torsin 1A interacting protein 2)
- TP63 (tumor protein p63)
- TTF2 (transcription termination factor 2)
- VASH1 (vasohibin 1)
- ZDHHC21 (zDHHC palmitoyltransferase 21)
- ZNF275 (zinc finger protein 275)
- ZSCAN2 (zinc finger and SCAN domain containing 2)

Weak evidence from HITS-CLIP, PMID 27418678 (20):
PTCD3, TTC28, EP300, SEPTIN14, BRD3, COL27A1, SNX2, NCOA1, ARID3A, NTNG1, AS3MT, MON1B, C2orf15, WDR82, POU3F1, PLA2G12A, NFATC3, LETMD1, TRMT10C, ASB8

Weak evidence from PAR-CLIP, PMID 20371350 (6):
- CAPZA1 (capping actin protein of muscle Z-line subunit alpha 1)
- PANK3 (pantothenate kinase 3)
- PTMA (prothymosin alpha)
- PTP4A1 (protein tyrosine phosphatase 4A1)
- SRSF10 (serine and arginine rich splicing factor 10)
- ZNF846 (zinc finger protein 846)

Weak evidence from PAR-CLIP, PMID 21572407 (16):
- ARL8A (ARF like GTPase 8A)
- ATXN1 (ataxin 1)
- EDEM1 (ER degradation enhancing alpha-mannosidase like protein 1)
- EIF1AX (eukaryotic translation initiation factor 1A X-linked)
- FBXL3 (F-box and leucine rich repeat protein 3)
- IGF2BP1 (insulin like growth factor 2 mRNA binding protein 1)
- LIN28B (lin-28 RNA binding posttranscriptional regulator B)
- LPGAT1 (lysophosphatidylglycerol acyltransferase 1)
- MAP3K3 (mitogen-activated protein kinase kinase kinase 3)
- OTX1 (orthodenticle homeobox 1)
- PGRMC1 (progesterone receptor membrane component 1)
- RPS27A (ribosomal protein S27a)
- SH3BGRL (SH3 domain binding glutamate rich protein like)
- TRIM8 (tripartite motif containing 8)
- UBE2H (ubiquitin conjugating enzyme E2 H)
- ZNF267 (zinc finger protein 267)

Weak evidence from PAR-CLIP, PMID 22012620 (14):
- RAB15 (RAB15, member RAS oncogene family)
- CCDC169 (coiled-coil domain containing 169)
- PHC1 (polyhomeotic homolog 1)
- IFNGR2 (interferon gamma receptor 2)
- FKBP9 (FKBP prolyl isomerase 9)
- SENP1 (SUMO specific peptidase 1)
- B3GALT5 (beta-1,3-galactosyltransferase 5)
- G3BP1 (G3BP stress granule assembly factor 1)
- MIB1 (MIB E3 ubiquitin protein ligase 1)
- SPIC (Spi-C transcription factor)
- CADM1 (cell adhesion molecule 1)
- SCN9A (sodium voltage-gated channel alpha subunit 9)
- ZFP14 (ZFP14 zinc finger protein)
- MBOAT2 (membrane bound glycerophospholipid O-acyltransferase 2)

Weak evidence from PAR-CLIP, PMID 22100165 (11):
- ARSK (arylsulfatase family member K)
- HS3ST1 (heparan sulfate-glucosamine 3-sulfotransferase 1)
- ITGA2 (integrin subunit alpha 2)
- LAPTM5 (lysosomal protein transmembrane 5)
- NCAM2 (neural cell adhesion molecule 2)
- OTUD4 (OTU deubiquitinase 4)
- PLCG1 (phospholipase C gamma 1)
- PTBP2 (polypyrimidine tract binding protein 2)
- SEPHS1 (selenophosphate synthetase 1)
- TP53INP1 (tumor protein p53 inducible nuclear protein 1)
- UBE4B (ubiquitination factor E4B)

Weak evidence from PAR-CLIP, PMID 22291592 (2):
- BBX (BBX high mobility group box domain containing)
- REPS1 (RALBP1 associated Eps domain containing 1)

Weak evidence from PAR-CLIP, PMID 23446348 (5):
- BMP2K (BMP2 inducible kinase)
- EREG (epiregulin)
- H3C1 (H3 clustered histone 1)
- PGPEP1 (pyroglutamyl-peptidase I)
- LRRC55 (leucine rich repeat containing 55)

Weak evidence from PAR-CLIP, PMID 23592263 (4):
- MTUS1 (microtubule associated scaffold protein 1)
- FOS (Fos proto-oncogene, AP-1 transcription factor subunit)
- ANKEF1 (ankyrin repeat and EF-hand domain containing 1)
- SOX4 (SRY-box transcription factor 4)

Weak evidence from PAR-CLIP, PMID 26701625 (1):
- CCND1 (cyclin D1)

Weak evidence from PAR-CLIP, PMID 27292025 (2):
- CDHR1 (cadherin related family member 1)
- PLXDC2 (plexin domain containing 2)
